Text mining of the figure suggests these Homo sapiens genes: PLCG1, PLCG2, PRKCE, NFKB1, CCL2, IL18, TNF

Caption: CSP32 stimulates M1 polarization via the calcium-dependent NF-κB signaling pathway.
Paper: A Novel Peptide Oligomer of Bacitracin Induces M1 Macrophage Polarization by Facilitating Ca2+ Influx. Seon Yeong Ji, et al. Nutrients. 2020 Jun;12(6):1603. PMC7352993, F7
Pathway figure: CSP32 stimulates M1 polarization via the calcium-dependent NFKB signaling pathway
